Reaction: (Z)-1-(glutathion-S-yl)-N-hydroxy-omega-(methylsulfanyl)butan-1-imine + an oxidized flavin + 2 H2O = glutathione + 4-Methylthiobutanaldoxime + a reduced flavin + O2
Not balanced or not checked.
Compounds:
- (Z)-1-(glutathion-S-yl)-N-hydroxy-omega-(methylsulfanyl)butan-1-imine (MNXM10224; metacycM:CPD-12390), C15H25N4O7S2, charge -1, SMILES CSCCC/C(=N/O)SC[C@H](NC(=O)CC[C@H]([NH3+])C(=O)[O-])C(=O)NCC(=O)[O-]
- an oxidized flavin (MNXM729100; chebi:60531), C12H8N4O2*, charge -1, SMILES [*]N1C2=CC(C)=C(C)C=C2N=C2C(=O)[N-]C(=O)N=C21
- H2O (WATER; mnx:WATER), H2O, charge 0, SMILES [H]O[H]
- glutathione (MNXM490899; chebi:57925), C10H16N3O6S, charge -1, SMILES [NH3+][C@@H](CCC(=O)N[C@@H](CS)C(=O)NCC(=O)[O-])C(=O)[O-]
- 4-Methylthiobutanaldoxime (MNXM722851; keggC:C17241), C5H11NOS, charge 0, SMILES CSCCC/C=N/O
- a reduced flavin (MNXM728238; chebi:62787), C12H11N4O2*, charge 0, SMILES [*]N1C2=CC(C)=C(C)C=C2NC2=C1NC(=O)NC2=O
- O2 (MNXM735438; chebi:15379), O2, charge 0, SMILES O=O

The same reaction in each source database:
- MetaCyc: (E)-4-(methylsulfanyl)butanal oxime + dioxygen + a reduced [NADPH-hemoprotein reductase] + glutathione => (Z)-1-(glutathion-S-yl)-N-hydroxy-omega-(methylsulfanyl)butan-1-imine + 2 H2O + an oxidized [NADPH-hemoprotein reductase]

Names: (methylsulfanyl)alkanaldoxime N-monooxygenase
EC numbers: 1.14.14.43 ((methylsulfanyl)alkanaldoxime N-monooxygenase)
Source identifiers: MetaCyc RXN-18161
MetaNetX MNXR144004
